Reaction: Hexadecanoic acid + ATP + CoA = Palmitoyl-CoA + diphosphate + AMP
Not balanced or not checked.
Compounds:
- Hexadecanoic acid (MNXM1093140; biggM:hdec)
- ATP (MNXM3; chebi:30616), C10H12N5O13P3, charge -4, SMILES NC1=NC=NC2=C1N=CN2[C@@H]1O[C@H](COP(=O)([O-])OP(=O)([O-])OP(=O)([O-])[O-])[C@@H](O)[C@H]1O
- CoA (MNXM727276; chebi:57287), C21H32N7O16P3S, charge -4, SMILES CC(C)(COP(=O)([O-])OP(=O)([O-])OC[C@H]1O[C@@H](N2C=NC3=C2N=CN=C3N)[C@H](O)[C@@H]1OP(=O)([O-])[O-])[C@@H](O)C(=O)NCCC(=O)NCCS
- Palmitoyl-CoA (MNXM1093693; biggM:palmcoa)
- diphosphate (MNXM11; chebi:33019), HO7P2, charge -3, SMILES [H]OP(=O)([O-])OP(=O)([O-])[O-]
- AMP (MNXM728294; chebi:456215), C10H12N5O7P, charge -2, SMILES NC1=NC=NC2=C1N=CN2[C@@H]1O[C@H](COP(=O)([O-])[O-])[C@@H](O)[C@H]1O

The same reaction in each source database:
- BiGG: AMP C10H12N5O7P + Diphosphate + Palmitoyl-CoA = ATP C10H12N5O13P3 + Coenzyme A + H+ + Hexadecanoic acid

Names: Palmitate CoA ligase

Source identifiers: BiGG PALMCL
MetaNetX MNXR160223
